EC 3.2.1.1: alpha-amylase (BRENDA) (part 20 of 48)

Ki:
- Ki-value for starch is 190 mg/ml; Lysinibacillus sphaericus [Al-Qodah 2007]
- inhibition kinetics; Pseudoalteromonas haloplanktis [D'Amico 2006]
- inhibition kinetics, overview; Homo sapiens, Lepidium sativum [Kandra 2005, Kato-Noguchi 2010]
- inhibitory kinetic analysis, overview; Sus scrofa [Wang 2018]
- 0.000008 mM for acarviostatin III03 (pH 6.5, 37°C, mixed noncompetitive inhibition, Ki' (dissociation constant of the enzyme-substrate-inhibitor-complex): 0.000018 mM, substrate: soluble amlyose); Sus scrofa [Geng 2008]
- 0.0000081 mM for montbretin A (pH 7.0, in presence of 1 mM CaCl2); Homo sapiens [Tarling 2008]
- 0.000013 mM for acarviostatin II03 (pH 6.5, 37°C, mixed noncompetitive inhibition, Ki' (dissociation constant of the enzyme-substrate-inhibitor-complex): 0.000018 mM, substrate: soluble amlyose); Sus scrofa [Geng 2008]
- 0.000033 mM for acarviostatin IV03 (pH 6.5, 37°C, mixed noncompetitive inhibition, Ki' (dissociation constant of the enzyme-substrate-inhibitor-complex): 0.000033 mM, substrate: soluble amlyose); Sus scrofa [Geng 2008]
- 0.000346 mM for acarviostatin I03 (pH 6.5, 37°C, mixed noncompetitive inhibition, Ki' (dissociation constant of the enzyme-substrate-inhibitor-complex): 0.008057 mM, substrate: soluble amlyose); Sus scrofa [Geng 2008]
- 0.0013 mM for ethyl caffeate (pH 7.0, uncompetitive inhibition); Homo sapiens [Tarling 2008]
- 0.0021 mM for acarbose (pH 6.5, 37°C, mixed noncompetitive inhibition, Ki' (dissociation constant of the enzyme-substrate-inhibitor-complex): 0.0021 mM, substrate: soluble amlyose); Sus scrofa [Geng 2008]
- 0.00235 mM for 1,2,3,4,6-pentagalloyl-beta-D-glucose (pH 6.0, 37°C, the mutants Y151M and W58L exhibit reduced inhibitory efficiency with 92 and 97% remaining enzyme activity at 0.00235 mM inhibitor concentration, respectively, pH 6.0, 37°C); Homo sapiens [Gyemant 2009]
- 0.0034 mM for acarbose (pH 6.0, 40°C, recombinant His-tagged enzyme); Lipomyces starkeyi [Kang 2004]
- 0.0036 mM for montbretin B (pH 7.0, in presence of 1 mM CaCl2); Homo sapiens [Tarling 2008]
- 0.0061 mM for montbretin C (pH 7.0, in presence of 1 mM CaCl2); Homo sapiens [Tarling 2008]
- 0.11 mM for Hg2+; Vigna radiata [Tripathi 2007]
- 0.11 mM for myricetin (pH 7.0, competitive inhibition); Homo sapiens [Tarling 2008]
- 0.21 mM for chlorogenic acid (isozyme PPA-II, at pH 6.9 and 30°C); Sus scrofa [Narita 2009]
- 0.23 mM for chlorogenic acid (isozyme PPA-I, at pH 6.9 and 30°C); Sus scrofa [Narita 2009]
- 1.12 mM for caffeic acid (isozyme PPA-I, at pH 6.9 and 30°C); Sus scrofa [Narita 2009]
- 1.64 mM for caffeic acid (isozyme PPA-II, at pH 6.9 and 30°C); Sus scrofa [Narita 2009]
- 13 mM for Tris (determined with Lineweaver-Burk plot, competitive inhibition, pH 7.4, 37°C, docking simulations show that Tris binds deep inside the active site of the enzyme); Bacillus licheniformis [Ghalanbor 2008]

IC50:
- IC50: 100.23 microg/ml for corosolic acid, 1.82 microg/ml for acarbose; Sus scrofa [Hou 2008]
- not detectable for kaempferol, isorhamnetin, rhamnetin, genkwarin, diosmetin, acacetin, catechin, epicatechin, hesperetin, naringenin, genistein, and daidzein; Homo sapiens [Lo Piparo 2008]
- 0.000008 mM for proteinaceous inhibitor from wheat WI-1 (isozyme Amy3, in 0.1 M Britton-Robinson buffer at pH 8.0, at 26°C); Ephestia kuehniella [Pytelkova 2009]
- 0.000996 mM for acarbose (pH 6.0, room temperature); Homo sapiens [Lo Piparo 2008]
- 0.00103 mM for proteinaceous inhibitor from wheat WI-3 (isozyme Amy3, in 0.1 M Britton-Robinson buffer at pH 8.0, at 26°C); Ephestia kuehniella [Pytelkova 2009]
- 0.0021 mM for acarbose (isozyme Amy3, in 0.1 M Britton-Robinson buffer at pH 8.0, at 26°C); Ephestia kuehniella [Pytelkova 2009]
- 0.0056 mM for acarbose (isozyme Amy2, in 0.1 M Britton-Robinson buffer at pH 9.5, at 26°C); Ephestia kuehniella [Pytelkova 2009]
- 0.00579 mM for proteinaceous inhibitor from wheat WI-1 (isozyme Amy2, in 0.1 M Britton-Robinson buffer at pH 9.5, at 26°C); Ephestia kuehniella [Pytelkova 2009]
- 0.00964 mM for scutellarein (a flavone, pH 6.0, room temperature); Homo sapiens [Lo Piparo 2008]
- 0.0102 mM for quercetagetin (a flavonol, pH 6.0, room temperature); Homo sapiens [Lo Piparo 2008]
- 0.01362 mM for acarbose (isozyme Amy1, in 0.1 M Britton-Robinson buffer at pH 9.5, at 26°C); Ephestia kuehniella [Pytelkova 2009]
- 0.0184 mM for luteolin (a flavone, pH 6.0, room temperature); Homo sapiens [Lo Piparo 2008]
- 0.0196 mM for fisetin (a flavonol, pH 6.0, room temperature); Homo sapiens [Lo Piparo 2008]
- 0.0214 mM for quercetin (a flavonol, pH 6.0, room temperature); Homo sapiens [Lo Piparo 2008]
- 0.023 mM for acarbose (IC50 is 0.023 mM); Sus scrofa [Funke 2005]
- 0.0302 mM for myricetin (a flavonol, pH 6.0, room temperature); Homo sapiens [Lo Piparo 2008]
- 0.048 mM for eupafolin (a flavone, pH 6.0, room temperature); Homo sapiens [Lo Piparo 2008]
- 0.07 mM for chlorogenic acid (isozyme PPA-II, at pH 6.9 and 30°C); Sus scrofa [Narita 2009]
- 0.08 mM for chlorogenic acid (isozyme PPA-I, at pH 6.9 and 30°C); Sus scrofa [Narita 2009]
- 0.14 mM for Tannic acid (IC50 is 0.14 mM); Sus scrofa [Funke 2005]
- 0.17 mM for apigenin-7-glucoside (IC50 is 0.17 mM); Sus scrofa [Funke 2005]
- 0.17 mM for luteolin (IC50 is 0.17 mM); Sus scrofa [Funke 2005]
- 0.28 mM for luteolin-7-glucoside (IC50 is 0.28 mM); Sus scrofa [Funke 2005]
- 0.37 mM for caffeic acid (isozyme PPA-II, at pH 6.9 and 30°C); Sus scrofa [Narita 2009]
- 0.4 mM for caffeic acid (isozyme PPA-I, at pH 6.9 and 30°C); Sus scrofa [Narita 2009]
- 0.44 mM for fisetin (IC50 is 0.44 mM); Sus scrofa [Funke 2005]
- 0.56 mM for isochlorogenic acid (IC50 is 0.56 mM); Sus scrofa [Funke 2005]
- 0.73 mM for acarbose (substrate wheat starch); Carpoglyphus lactis [Erban 2009]
- 0.75 mM for acarbose (substrate amylopectin); Carpoglyphus lactis [Erban 2009]
- 1.4 mM for chlorogenic acid (IC50 is 1.4 mM); Sus scrofa [Funke 2005]
- 1.4 mM for rosmarinic acid (IC50 is 1.4 mM); Sus scrofa [Funke 2005]
- 1.69 mM for acarbose (substrate amylopectin); Tyrophagus putrescentiae [Erban 2009]
- 1.8 mM for acarbose (substrate wheat starch); Chortoglyphus arcuatus [Erban 2009]
- 1.83 mM for acarbose (substrate amylopectin); Chortoglyphus arcuatus [Erban 2009]
- 13 mM for quinic acid (IC50 is above 13.0 mM); Sus scrofa [Funke 2005]
- 14 mM for dihydrocaffeic acid (IC50 is above 14.0 mM); Sus scrofa [Funke 2005]
- 14.26 mM for acarbose (substrate maltose); Tyroborus lini [Erban 2009]
- 16.45 mM for acarbose (substrate maltose); Carpoglyphus lactis [Erban 2009]
- 17.48 mM for acarbose (substrate wheat starch); Lepidoglyphus destructor [Erban 2009]
- 2 mM for cynarin (IC50 is above 2.0 mM); Sus scrofa [Funke 2005]
- 2.46 mM for acarbose (substrate wheat starch); Acarus siro [Erban 2009]
- 2.49 mM for acarbose (substrate amylopectin); Caloglyphus redickorzevi [Erban 2009]
- 2.9 mM for acarbose (substrate wheat starch); Caloglyphus redickorzevi [Erban 2009]
- 23.46 mM for acarbose (substrate maltose); Aleuroglyphus ovatus [Erban 2009]
- 24.49 mM for acarbose (alpha-amylase from pyrethroid-resistant cost Sitophilus zeamais strain, at 37°C); Sitophilus zeamais [Lopes 2010]
- 25.3 mM for quinic acid (isozyme PPA-II, at pH 6.9 and 30°C); Sus scrofa [Narita 2009]
- 25.7 mM for acarbose (substrate amylopectin); Lepidoglyphus destructor [Erban 2009]
- 26.5 mM for quinic acid (isozyme PPA-I, at pH 6.9 and 30°C); Sus scrofa [Narita 2009]
- 3.12 mM for acarbose (substrate amylopectin); Acarus siro [Erban 2009]
- 3.86 mM for acarbose (substrate maltose); Chortoglyphus arcuatus [Erban 2009]
- 4.23 mM for acarbose (substrate maltose); Acarus siro [Erban 2009]
- 4.48 mM for acarbose (substrate wheat starch); Tyrophagus putrescentiae [Erban 2009]
- 4.8 mM for caffeic acid (IC50 is 4.8 mM); Sus scrofa [Funke 2005]
- 4.97 mM for acarbose (substrate maltose); Tyrophagus putrescentiae [Erban 2009]
- 4.98 mM for acarbose (substrate wheat starch); Dermatophagoides farinae [Erban 2009]
- 41 mM for acarbose (alpha-amylase from pyrethroid-susceptible Sitophilus zeamais strain, at 37°C); Sitophilus zeamais [Lopes 2010]
- 46.82 mM for acarbose (substrate maltose); Dermatophagoides farinae [Erban 2009]
- 5 mM for ferulic acid (IC50 is above 5.0 mM); Sus scrofa [Funke 2005]
- 5 mM for Zn2+ (at 80°C and pH 5.0); Geobacillus sp. [Dheeran 2010]
- 6.04 mM for acarbose (substrate amylopectin); Tyroborus lini [Erban 2009]
- 6.23 mM for acarbose (substrate amylopectin); Aleuroglyphus ovatus [Erban 2009]
- 6.62 mM for acarbose (substrate amylopectin); Dermatophagoides farinae [Erban 2009]
- 6.7 mM for Sinapic acid (IC50 is above 6.7 mM); Sus scrofa [Funke 2005]
- 63.8 mM for acarbose (alpha-amylase from pyrethroid-resistant no-cost Sitophilus zeamais strain, at 37°C); Sitophilus zeamais [Lopes 2010]
- 7.89 mM for acarbose (substrate maltose); Caloglyphus redickorzevi [Erban 2009]
- 7.9 mM for acarbose (substrate wheat starch); Aleuroglyphus ovatus [Erban 2009]
- 8.29 mM for acarbose (substrate wheat starch); Tyroborus lini [Erban 2009]
- 88.99 mM for acarbose (substrate maltose); Lepidoglyphus destructor [Erban 2009]
- for acarviostatin 103 (IC50 value is 12.23 microg/ml, pH not specified in the publication, temperature not specified in the publication); Homo sapiens [Meng 2013]

KM:
- 0.24 mg/ml for soluble starch, variant enzyme M77; Bacillus amyloliquefaciens [Lee 2006a]
- 0.34 mg/ml for soluble starch, wild-type enzyme; Bacillus amyloliquefaciens [Lee 2006a]
- 0.362 g/ml for enzyme form alpha-I, 0.379 g/ml for enzyme form alpha-II, 0.542 g/ml for enzyme form alpha-III; Dioscorea dumetorum [Emiola 1980]
- 0.39 mg/ml for starch; Thermomonospora curvata [Glymph 1977]
- 0.572 mg/ml for soluble starch; Saccharomycopsis fibuligera [Gogoi 1987]
- 0.63 mg/ml for soluble starch, variant enzyme 21B; Bacillus amyloliquefaciens [Lee 2006a]
- 0.8 mg/ml for soluble starch, variant enzyme M111; Bacillus amyloliquefaciens [Lee 2006a]
- 1.0 g/l for starch; Aspergillus awamori [Bhella 1985]
- 1.6 mg/ml for starch; Alicyclobacillus acidocaldarius [Kanno 1986]
- 1.64 mg/ml for soluble starch; Bacillus sp. (in: Bacteria) [Uchino 1982]
- 2.0 g/l for starch; Corallococcus coralloides [Farez-Vidal 1995]
- 2.3 mg/ml for soluble starch; Callosobruchus chinensis [Podoler 1971]
- 2.5 mg/ml for starch; Rattus norvegicus [Reddy 1987]
- 4.4 mg/ml for starch; Streptomyces megasporus [Dey 1999]
- KM for soluble starch is 1.1 mg/ml, KM-value for potato starch or ice starch is 0.9 mg/ml; Geobacillus thermoleovorans [Uma Maheswar Rao 2007]
- KM for soluble starch is constant at pH 5.0-7.0 and increases greatly with decreasing pH from 5.0 to 2.8 and slightly with increasing pH from 7.5 to 9.2, alpha-amylase PA; Bacillus licheniformis [Lee 2006b]
- KM for starch is 2.6 mg/ml; Bacillus subtilis [Nagarajan 2006]
- KM-value for soluble starch is 0.72mg/ml; Apis mellifera [Babacan 2007]
- KM-value for starch is 0.97 mg/ml; Lysinibacillus sphaericus [Al-Qodah 2007]
- KM-values for amylose: 0.363 mg/ml for mutant enzyme Y380A, 0.351 mg/ml for mutant enzyme Y380M, 0.391 mg/ml for mutant enzyme Y380F, 0.203 mg/ml for mutant enzyme S378P, 0.208 mg/ml for mutant enzyme S378T, 0.19 mg/ml for alpha-amylase 1; Hordeum vulgare [Bozonnet 2007]
- Km and Vmax values of A4 are 4 mg starch/ml and 0.00074 mmol reducing sugar, respectively; Trichoderma pseudokoningii [Abdulaal 2018]
- Km for potato starch in the hydrolysis reaction is between 0.02 and 0.05% starch (w/v), AmyD; Aspergillus niger [van der Kaaij 2007]
- Km for raw starch is 0.79 mg/ml; Geobacillus thermoleovorans, Bacillus acidicola [Parashar 2017]
- Km for soluble starch: 0.43 mg/ml; Morimus funereus [Dojnov 2008]
- Km for starch is 2.0 mg/ml and for amylpectin 1.1 mg/ml for isozyme HaAmy2; Helicoverpa armigera [Bhide 2015]
- Km for starch is 9.2 mg/ml and for amylpectin 1.3 mg/ml for isozyme HaAmy1; Helicoverpa armigera [Bhide 2015]
- Km is 0.5 mg/ml and Vmax is 3.571 mmol/ml/mg; Anoxybacillus beppuensis [Homaei 2016]
- Km is 1.7 mg/ml and Vmax is 0.5 mg/ml/min; Vibrio sp. [Homaei 2016]
- Km is 1.73 mg/ml and Vmax is 1.24 mg/ml/min; Pseudomonas sp. K6-28-040 [Homaei 2016]
- Km is 11.0 mg/ml, using soluble potato starch as substrate, at pH 7.0 and 30°C; Anabaena sp. [Reyes-Sosa 2010]
- Km is 11.71 mg/ml and Vmax is 0.14 mg/ml/min; Zunongwangia profunda [Homaei 2016]
- Km is 2.08 mg/ml and Vmax is 1.26 mg/ml/min; Wangia sp. C52 [Homaei 2016]
- Km is 2.71 mg/ml, pH 7.0, 50°C, kinetics and thermodynamics, overview; Laceyella sacchari [Shukla 2015]
- Km is 4.79 mg/ml and Vmax is 0.322 mM/min; Bacillus sp. ALSHL3 [Homaei 2016]
- Km is 5.8 mg/ml and Vmax is 0.25 mg/ml/min; Aureobasidium pullulans [Homaei 2016]
- Km of BH072 alpha-amylase is 4.27 mg/ml; Bacillus amyloliquefaciens [Du 2018]
- Km value for starch is 1.6 mg/ml; Vigna radiata [Tripathi 2007]
- Km values: about 0.5 mg/ml for soluble starch and 4.45 mg/ml for glycogen at pH 9.5 and 50°C; Alkalimonas amylolytica [Wang 2006]
- Km-value for soluble starch: 0.0074 mg/ml; Aspergillus niger [Toledo 2007]
- Km-value: 5.2 mg/ml for soluble starch, 14.46 mg/ml for beta-cyclodextrin, 9.18 mg/ml for gamma-cyclodextrin; Fusicoccum sp. [Champreda 2007]
- Km-values of wild-type and mutant enzymes; Bacillus subtilis, Homo sapiens, Geobacillus stearothermophilus, Hordeum vulgare, Aspergillus oryzae, Saccharomycopsis fibuligera [Svensson 1994]
- Lineweaver-Burk kinetics, Km for raw starch from jackfruit is 5.56 mg/ml; Bacillus licheniformis [Roy 2015]
- Lineweaver-Burk plot, Michaelis-Menten kinetics; Anoxybacillus sp. AH1 [Acer 2016]
- Lineweaver-Burk plot, kinetics and thermodynamics for recombinant chimeric acidic alpha-amylase Ba-Gt-amy, detailed overview. Adsorption kinetics of mutant Ba-Gt-amy and wild-type Ba?amy to 1% raw corn starch. Km and Vmax values of mutant Ba-Gt-amy for soluble starch are 0.8 mg/ml and 10.746 mmol*mg/min, whereas those for wild-type Ba-amy are 1.66 mg/ml and 0.0526 mmol*mg/min, respectively; Bacillus acidicola [Parashar 2016]
- Lineweaver-Burk plot, kinetics and thermodynamics for recombinant chimeric acidic alpha-amylase Ba-Gt-amy, detailed overview. Adsorption kinetics of mutant Ba-Gt-amy to 1% raw corn starch. Km and Vmax values of mutant Ba-Gt-amy for soluble starch are 0.8 mg/ml and 10.746 mmol * mg/min; Geobacillus thermoleovorans [Parashar 2016]
- Lineweaver-Burke double reciprocal plot; Laceyella sacchari [Shukla 2016]
- Michaelis-Menten kinetic analysis; Callosobruchus chinensis, Tribolium castaneum [Channale 2016]
- Michaelis-Menten kinetic analysis, Km values for amylose and amylopectin of the recombinant His6-tagged enzyme are 9.2 mg/ml and 3.8 mg/ml, respectively, pH 5.0, 20°C; Bifidobacterium longum [Lee 2016]
- Michaelis-Menten kinetics; Vibrio sp., Lactococcus lactis, Aspergillus flavus [Najafi 2005a, Wasko 2010, Karim 2018]
- Michaelis-Menten kinetics, Km and Vmax of AmyD-1 in 2.0 M NaCl are 2.8 mg/ml and 21.8 mg*ml/ml, respectively, at 20°C and pH 6.0; Bacillus sp. dsh19-1 [Dou 2018]
- Michaelis-Menten kinetics, Km is 5.45 mg/ml and Vmax is 24.15 mg/ml/min; Bacillus sp. MB6 [Paul 2017]
- Michaelis-Menten kinetics, the purified alpha-amylase reveals Km and Vmax values of 0.5% and 1000 U/mg protein for soluble starch; Aspergillus oryzae [Bhanja Dey 2015]
- Vmax value of purified native enzyme is 0.836 mg/ml; Streptomyces fragilis [Nithya 2017]
- activation thermodynamics for kinetic stability of native and modified enzymes, overview; Aspergillus oryzae [Siddiqui 2010]
- apparent Km and Vmax values for the hydrolysis of soluble starch are 4 mg/ml and 1111 units/mg for the wild-type enzyme, and 2 mg/ml and 844.5 units/mg for the mutant enzyme, respectively; Microbacterium foliorum [Roohi 2018]
- apparent Km is 36 mg/ml using cassava starch as substrate; Geobacillus sp. [Dheeran 2010]
- classical Michaelis-Menten kinetics, Km for soluble potato starch is 1.22 mg/ml; Tepidimonas fonticaldi [Allala 2019]
- detailed kinetic analysis; Bacillus licheniformis [Bravo Rodriguez 2006]
- isothermal titration and microcalorimetric analysis, thermodynamics and kinetics; Pseudoalteromonas haloplanktis [D'Amico 2006]
- kinetic study; Thermoactinomyces vulgaris [Mizuno 2004]
- kinetics; Pyrococcus furiosus, Zabrotes subfasciatus, Hordeum vulgare [Yang 2004, Pelegrini 2006, Juge 2006]
- kinetics of recombinant mutant enzymes, overiew; Bacillus sp. (in: Bacteria) [Chi 2010]
- kinetics of wild-type and mutant enzymes, overview; Rhizopus arrhizus [Li 2018]
- kinetics with different substrates, overview; Ruminococcus bromii [Jung 2019]
- kinetics, overview; Homo sapiens [Kandra 2005]
- reaction products determined by HPLC, kinetic properties of native and purified protein shown; Bacillus subtilis [Cho 2007]
- the KM values of native and non-glycosylated alpha-amylases are 0.052 and 0.098 mg/ml; Saitozyma flava [de Barros 2009]
- the Km value for starch is 3 mg/ml at 65°C using potato starch (1% (w/v)) as a substrate in 20 mM Tris-HCl, pH 7.4; Geobacillus sp. [Mollania 2010]
- thermodynamic and kinetic analysis, overview; Sus scrofa [Wang 2018]
- thermodynamics and kinetics; Bacillus subtilis, Sus scrofa, Bacillus licheniformis, Bacillus amyloliquefaciens, Aspergillus oryzae [Duy 2005]
- with substrate potato starch the enzyme shows a Km of 6.94 mg/ml and Vmax of 0.27 mg/ml * min; Pseudoalteromonas sp. 2-3 [Sanchez 2019]
- 0.00016 mM for amylose (30°C, pH 5.5); Hordeum vulgare [Oudjeriouat 2003]
- 0.00021 mM for amylose (30°C, pH 5.5); Hordeum vulgare [Oudjeriouat 2003]
- 0.000624 mM for soluble starch (pH 8.0, 55°C); Streptomyces fragilis [Nithya 2017]
- 0.0035 mM for amylose; Bacillus subtilis [Hayashida 1988]
- 0.005 mM for starch (pH 7.0, 55°C); Anoxybacillus flavithermus [Homaei 2016]
- 0.01 mM for 4,6-ethylidene-[G7]-p-nitrophenyl-[G1]-alpha-D-maltoheptaoside (double mutant, kcat/Km: L134R/S320A, 680000 1/s/M, 25°C, pH 6.0); Bacillus licheniformis [Liu 2008b]
- 0.0113 mM for 4,6-ethylidene-[G7]-p-nitrophenyl-[G1]-alpha-D-maltoheptaoside (mutant S329A, kcat/Km: 740000 1/s/M, 25°C, pH 6.0); Bacillus licheniformis [Liu 2008b]
- 0.0117 mM for 4,6-ethylidene-[G7]-p-nitrophenyl-[G1]-alpha-D-maltoheptaoside (mutant L134R, kcat/Km: 710000 1/s/M, 25°C, pH 6.0); Bacillus licheniformis [Liu 2008b]
- 0.012 mM for 4,6-ethylidene-[G7]-p-nitrophenyl-[G1]-alpha-D-maltoheptaoside (wild-type, kcat/Km: 770000 1/s/M, 25°C, pH 6.0); Bacillus licheniformis [Liu 2008b]

References:
[Hayashida 1988] Hayashida, S.; Teramoto, Y.; Inoue, T. Production and characterization of raw-potato-starch-digesting alpha-amylase from Bacillus subtilis 65 (1988), Appl. Environ. Microbiol., 54, 1516-1522.
[Gogoi 1987] Gogoi, B.K.; Bezbaruah, R.L.; Pillai, K.R.; Baruah, J.N. Production, purification and characterization of an alpha-amylase produced by Saccharomycopsis fibuligera (1987), J. Appl. Bacteriol., 63, 373-379.
[Reddy 1987] Reddy, M.K.; Heda, G.D.; Reddy, J.K. Purification and characterization of alpha-amylase from rat pancreatic acinar carcinoma. Comparison with pancreatic alpha-amylase (1987), Biochem. J., 242, 681-687.
[Kanno 1986] Kanno, M. A Bacillus acidocaldarius alpha-amylase that is highly stable to heat under acidic conditions (1986), Agric. Biol. Chem., 50, 23-31.
[Bhella 1985] Bhella, R.S.; Altosaar, I. Purification and some properties of the extracellular alpha-amylase from Aspergillus awamori (1985), Can. J. Microbiol., 31, 149-153.
[Uchino 1982] Uchino, F. A thermostable and unusually acidophilic amylase produced by a thermophilic acidophilic Bacillus sp. (1982), Agric. Biol. Chem., 46, 7-13.
[Emiola 1980] Emiola, L.O. Multiple components of alpha-amylase in germinating tubers of a yam, Dioscorea dumetorum (1980), J. Biochem., 87, 289-295.
[Glymph 1977] Glymph, J.L.; Stutzenberger, F.J. Production, purification, and characterization of alpha-amylase from Thermomonospora curvata (1977), Appl. Environ. Microbiol., 34, 391-397.
[Svensson 1994] Svensson, B. Protein engineering in the alpha-amylase family: catalytic mechanism, substrate specificity and stability (1994), Plant Mol. Biol., 25, 141-157.
[Podoler 1971] Podoler, H.; Applebaum, S.W. The alpha-amylase of the beetle Callosobruchus chinensis. Properties (1971), Biochem. J., 121, 321-325.
[Farez-Vidal 1995] Farez-Vidal, M.E.; Fernandez-Vivas, A.; Gonzales, F.; Arias, J.M. Properties and significance of an alpha-amylase produced by Myxococcus coralloides D (1995), J. Appl. Bacteriol., 78, 14-19.
[Dey 1999] Dey, S.; Agarwal, S.O. Characterization of a thermostable alpha-amylase from a thermophilic Streptomyces megasporus strain SD12 (1999), Indian J. Biochem. Biophys., 36, 150-157.
[Oudjeriouat 2003] Oudjeriouat, N.; Moreau, Y.; Santimone, M.; Svensson, B.; Marchis-Mouren, G.; Desseaux, V. On the mechanism of alpha-amylase (2003), Eur. J. Biochem., 270, 3871-3879.
[Yang 2004] Yang, S.J.; Lee, H.S.; Park, C.S.; Kim, Y.R.; Moon, T.W.; Park, K.H. Enzymatic analysis of an amylolytic enzyme from the hyperthermophilic archaeon Pyrococcus furiosus reveals its novel catalytic properties as both an alpha-amylase and a cyclodextrin-hydrolyzing enzyme (2004), Appl. Environ. Microbiol., 70, 5988-5995.
[Pelegrini 2006] Pelegrini, P.B.; Murad, A.M.; Grossi-de-Sa, M.F.; Mello, L.V.; Romeiro, L.A.; Noronha, E.F.; Caldas, R.A.; Franco, O.L. Structure and enzyme properties of Zabrotes subfasciatus alpha-amylase (2006), Arch. Insect Biochem. Physiol., 61, 77-86.
[Kandra 2005] Kandra, L.; Zajacz, A.; Remenyik, J.; Gyemant, G. Kinetic investigation of a new inhibitor for human salivary alpha-amylase (2005), Biochem. Biophys. Res. Commun., 334, 824-828.
[Juge 2006] Juge, N.; Nohr, J.; Le Gal-Coeffet, M.F.; Kramhoft, B.; Furniss, C.S.; Planchot, V.; Archer, D.B.; Williamson, G.; Svensson, B. The activity of barley alpha-amylase on starch granules is enhanced by fusion of a starch binding domain from Aspergillus niger glucoamylase (2006), Biochim. Biophys. Acta, 1764, 275-284.
[Bravo Rodriguez 2006] Bravo Rodriguez, V.; Jurado Alameda, E.; Martinez Gallegos, J.F.; Reyes Requena, A.; Garcia Lopez, A.I. Enzymatic hydrolysis of soluble starch with an alpha-amylase from Bacillus licheniformis (2006), Biotechnol. Prog., 22, 718-722.
[Najafi 2005a] Najafi, M.F.; Kembhavi, A. One step purification and characterization of an extracellular alpha-amylase from marine Vibrio sp. (2005), Enzyme Microb. Technol., 36, 535-539.
[Mizuno 2004] Mizuno, M.; Tonozuka, T.; Uechi, A.; Ohtaki, A.; Ichikawa, K.; Kamitori, S.; Nishikawa, A.; Sakano, Y. The crystal structure of Thermoactinomyces vulgaris R-47 alpha-amylase II (TVA II) complexed with transglycosylated product (2004), Eur. J. Biochem., 271, 2530-2538.
[Kang 2004] Kang, H.K.; Lee, J.H.; Kim, D.; Day, D.F.; Robyt, J.F.; Park, K.H.; Moon, T.W. Cloning and expression of Lipomyces starkeyi alpha-amylase in Escherichia coli and determination of some of its properties (2004), FEMS Microbiol. Lett., 233, 53-64.
[Duy 2005] Duy, C.; Fitter, J. Thermostability of irreversible unfolding alpha-amylases analyzed by unfolding kinetics (2005), J. Biol. Chem., 280, 37360-37365.
[D'Amico 2006] D'Amico, S.; Sohier, J.S.; Feller, G. Kinetics and energetics of ligand binding determined by microcalorimetry: insights into active site mobility in a psychrophilic alpha-amylase (2006), J. Mol. Biol., 358, 1296-1304.
[Funke 2005] Funke, I.; Melzig, M.F. Effect of different phenolic compounds on alpha-amylase activity: screening by microplate-reader based kinetic assay (2005), Pharmazie, 60, 796-797.
[Al-Qodah 2007] Al-Qodah, Z.; Daghstani, H.; Geopel, P.; Lafi, W. Determination of kinetic parameters of alpha-amylase producing thermophile Bacillus sphaericus (2007), Afr. J. Biotechnol., 6, 699-706.
[Uma Maheswar Rao 2007] Uma Maheswar Rao, J.L.; Satyanarayana, T. Purification and characterization of a hyperthermostable and high maltogenic alpha-amylase of an extreme thermophile Geobacillus thermoleovorans (2007), Appl. Biochem. Biotechnol., 142, 179-193.
[Nagarajan 2006] Nagarajan, D.R.; Rajagopalan, G.; Krishnan, C. Purification and characterization of a maltooligosaccharide-forming alpha-amylase from a new Bacillus subtilis KCC103 (2006), Appl. Microbiol. Biotechnol., 73, 591-597.
[Champreda 2007] Champreda, V.; Kanokratana, P.; Sriprang, R.; Tanapongpipat, S.; Eurwilaichitr, L. Purification, biochemical characterization, and gene cloning of a new extracellular thermotolerant and glucose tolerant maltooligosaccharide-forming alpha-amylase from an endophytic ascomycete Fusicoccum sp. BCC4124 (2007), Biosci. Biotechnol. Biochem., 71, 2010-2020.
[Wang 2006] Wang, N.; Zhang, Y.; Wang, Q.; Liu, J.; Wang, H.; Xue, Y.; Ma, Y. Gene cloning and characterization of a novel alpha-amylase from alkaliphilic Alkalimonas amylolytica (2006), Biotechnol. J., 1, 1258-1265.
[Dojnov 2008] Dojnov, B.; Bozic, N.; Nenadovic, V.; Ivanovic, J.; Vujcic, Z. Purification and properties of midgut alpha-amylase isolated from Morimus funereus (Coleoptera: Cerambycidae) larvae (2008), Comp. Biochem. Physiol. B, 149, 153-160.
[Bozonnet 2007] Bozonnet, S.; Jensen, M.T.; Nielsen, M.M.; Aghajari, N.; Jensen, M.H.; Kramhoft, B.; Willemoes, M.; Tranier, S.; Haser, R.; Svensson, B. The pair of sugar tongs site on the non-catalytic domain C of barley alpha-amylase participates in substrate binding and activity (2007), FEBS J., 274, 5055-5067.
[Lee 2006a] Lee, S.; Mouri, Y.; Minoda, M.; Oneda, H.; Inouye, K. Comparison of the wild-type alpha-amylase and its variant enzymes in Bacillus amyloliquefaciens in activity and thermal stability, and insights into engineering the thermal stability of Bacillus alpha-amylase (2006), J. Biochem., 139, 1007-1015.
[Lee 2006b] Lee, S.; Oneda, H.; Minoda, M.; Tanaka, A.; Inouye, K. Comparison of starch hydrolysis activity and thermal stability of two Bacillus licheniformis alpha-amylases and insights into engineering alpha-amylase variants active under acidic conditions (2006), J. Biochem., 139, 997-1005.
[Toledo 2007] Toledo, A.L.; Severo, J.B.; Souza, R.R.; Campos, E.S.; Santana, J.C.; Tambourgi, E.B. Purification by expanded bed adsorption and characterization of alpha-amylase FORILASE NTL from A. niger (2007), J. Chromatogr. B, 846, 51-56.
[Babacan 2007] Babacan, S.; Rand, A.G. Characterization of honey amylase (2007), J. Food Sci., 72, C050-C055.
[Cho 2007] Cho, M.H.; Park, S.E.; Lee, M.H.; Ha, S.J.; Kim, H.Y.; Kim, M.J.; Lee, S.J.; Madsen, S.M.; Park, C.S. Extracellular secretion of a maltogenic amylase from Lactobacillus gasseri ATCC33323 in Lactococcus lactis MG1363 and its application on the production of branched maltooligosaccharides (2007), J. Microbiol. Biotechnol., 17, 1521-1526.
[van der Kaaij 2007] van der Kaaij, R.M.; Janecek, S.; van der Maarel, M.J.; Dijkhuizen, L. Phylogenetic and biochemical characterization of a novel cluster of intracellular fungal alpha-amylase enzymes (2007), Microbiology, 153, 4003-4015.
[Tripathi 2007] Tripathi, P.; Lo Leggio, L.; Mansfeld, J.; Ulbrich-Hofmann, R.; Kayastha, A.M. alpha-Amylase from mung beans (Vigna radiata) - correlation of biochemical properties and tertiary structure by homology modelling (2007), Phytochemistry, 68, 1623-1631.
[Liu 2008b] Liu, Y.H.; Lu, F.P.; Li, Y.; Wang, J.L.; Gao, C. Acid stabilization of Bacillus licheniformis alpha amylase through introduction of mutations (2008), Appl. Microbiol. Biotechnol., 80, 795-803.
[Gyemant 2009] Gyemant, G.; Zajacz, A.; Becsi, B.; Ragunath, C.; Ramasubbu, N.; Erdodi, F.; Batta, G.; Kandra, L. Evidence for pentagalloyl glucose binding to human salivary alpha-amylase through aromatic amino acid residues (2009), Biochim. Biophys. Acta, 1794, 291-296.
[Geng 2008] Geng, P.; Qiu, F.; Zhu, Y.; Bai, G. Four acarviosin-containing oligosaccharides identified from Streptomyces coelicoflavus ZG0656 are potent inhibitors of alpha-amylase (2008), Carbohydr. Res., 343, 882-892.
[Tarling 2008] Tarling, C.A.; Woods, K.; Zhang, R.; Brastianos, H.C.; Brayer, G.D.; Andersen, R.J.; Withers, S.G. The search for novel human pancreatic alpha-amylase inhibitors: high-throughput screening of terrestrial and marine natural product extracts (2008), ChemBioChem, 9, 433-438.
[Lo Piparo 2008] Lo Piparo, E.; Scheib, H.; Frei, N.; Williamson, G.; Grigorov, M.; Chou, C.J. Flavonoids for controlling starch digestion: structural requirements for inhibiting human alpha-amylase (2008), J. Med. Chem., 51, 3555-3561.
[Hou 2008] Hou, W.; Li, Y.; Zhang, Q.; Wei, X.; Peng, A.; Chen, L.; Wei, Y. Triterpene acids isolated from Lagerstroemia speciosa leaves as alpha-glucosidase inhibitors (2008), Phytother. Res., 23, 614-618.
[Ghalanbor 2008] Ghalanbor, Z.; Ghaemi, N.; Marashi, S.A.; Amanlou, M.; Habibi-Rezaei, M.; Khajeh, K.; Ranjbar, B. Binding of Tris to Bacillus licheniformis alpha-amylase can affect its starch hydrolysis activity (2008), Protein Pept. Lett., 15, 212-214.
[Reyes-Sosa 2010] Reyes-Sosa, F.M.; Molina-Heredia, F.P.; De la Rosa, M.A. A novel alpha-amylase from the cyanobacterium Nostoc sp. PCC 7119 (2010), Appl. Microbiol. Biotechnol., 86, 131-141.
[Dheeran 2010] Dheeran, P.; Kumar, S.; Jaiswal, Y.K.; Adhikari, D.K. Characterization of hyperthermostable alpha-amylase from Geobacillus sp. IIPTN (2010), Appl. Microbiol. Biotechnol., 86, 1857-1866.
[de Barros 2009] de Barros, M.C.; do Nascimento Silva, R.; Ramada, M.H.; Galdino, A.S.; de Moraes, L.M.; Torres, F.A.; Ulhoa, C.J. The influence of N-glycosylation on biochemical properties of Amy1, an alpha-amylase from the yeast Cryptococcus flavus (2009), Carbohydr. Res., 344, 1682-1686.
[Pytelkova 2009] Pytelkova, J.; Hubert, J.; Lepsik, M.; Sobotnik, J.; Sindelka, R.; Krizkova, I.; Horn, M.; Mares, M. Digestive alpha-amylases of the flour moth Ephestia kuehniella--adaptation to alkaline environment and plant inhibitors (2009), FEBS J., 276, 3531-3546.
[Mollania 2010] Mollania, N.; Khajeh, K.; Hosseinkhani, S.; Dabirmanesh, B. Purification and characterization of a thermostable phytate resistant alpha-amylase from Geobacillus sp. LH8 (2010), Int. J. Biol. Macromol., 46, 27-36.
[Narita 2009] Narita, Y.; Inouye, K. Kinetic analysis and mechanism on the inhibition of chlorogenic acid and its components against porcine pancreas alpha-amylase isozymes I and II (2009), J. Agric. Food Chem., 57, 9218-9225.
[Lopes 2010] Lopes, K.V.; Silva, L.B.; Reis, A.P.; Oliveira, M.G.; Guedes, R.N. Modified alpha-amylase activity among insecticide-resistant and -susceptible strains of the maize weevil, Sitophilus zeamais (2010), J. Insect Physiol., 56, 1050-1057.
[Erban 2009] Erban, T.; Erbanova, M.; Nesvorna, M.; Hubert, J. The importance of starch and sucrose digestion in nutritive biology of synanthropic acaridid mites: alpha-amylases and alpha-glucosidases are suitable targets for inhibitor-based strategies of mite control (2009), Arch. Insect Biochem. Physiol., 71, 139-158.
[Chi 2010] Chi, M.C.; Chen, Y.H.; Wu, T.J.; Lo, H.F.; Lin, L.L. Engineering of a truncated alpha-amylase of Bacillus sp. strain TS-23 for the simultaneous improvement of thermal and oxidative stabilities (2010), J. Biosci. Bioeng., 109, 531-538.
[Wasko 2010] Wasko, A.; Polak-Berecka, M.; Targonski, Z. A new protein of alpha-amylase activity from Lactococcus lactis (2010), J. Microbiol. Biotechnol., 20, 1307-1313.
[Kato-Noguchi 2010] Kato-Noguchi, H.; Macias, F.A.; Molinillo, J.M. Structure-activity relationship of benzoxazinones and related compounds with respect to the growth inhibition and alpha-amylase activity in cress seedlings (2010), J. Plant Physiol., 167, 1221-1225.
[Siddiqui 2010] Siddiqui, K.S.; Poljak, A.; De Francisci, D.; Guerriero, G.; Pilak, O.; Burg, D.; Raftery, M.J.; Parkin, D.M.; Trewhella, J.; Cavicchioli, R. A chemically modified alpha-amylase with a molten-globule state has entropically driven enhanced thermal stability (2010), Protein Eng. Des. Sel., 23, 769-780.
[Meng 2013] Meng, P.; Xie, C.; Geng, P.; Qi, X.; Zheng, F.; Bai, F. Inhibitory effect of components from Streptomyces species on alpha-glucosidase and alpha-amilase of different origin (2013), Prikl. Biokhim. Mikrobiol., 49, 181-189.
[Nithya 2017] Nithya, K.; Muthukumar, C.; Kadaikunnan, S.; Alharbi, N.S.; Khaled, J.M.; Dhanasekaran, D. Purification, characterization, and statistical optimization of a thermostable alpha-amylase from desert actinobacterium Streptomyces fragilis DA7-7 (2017), 3 Biotech, 7, 350 .
[Karim 2018] Karim, K.M.R.; Husaini, A.; Sing, N.N.; Sinang, F.M.; Roslan, H.A.; Hussain, H. Purification of an alpha amylase from Aspergillus flavus NSH9 and molecular characterization of its nucleotide gene sequence (2018), 3 Biotech, 8, 204 .
[Bhanja Dey 2015] Bhanja Dey, T.; Banerjee, R. Purification, biochemical characterization and application of alpha-amylase produced by Aspergillus oryzae IFO-30103 (2015), Biocatal. Agricult. Biotechnol., 4, 83-90 .
[Bhide 2015] Bhide, A.J.; Channale, S.M.; Patil, S.S.; Gupta, V.S.; Ramasamy, S.; Giri, A.P. Biochemical, structural and functional diversity between two digestive alpha-amylases from Helicoverpa armigera (2015), Biochim. Biophys. Acta, 1850, 1719-1728 .
[Abdulaal 2018] Abdulaal, W.H. Purification and characterization of alpha-amylase from Trichoderma pseudokoningii (2018), BMC Biochem., 19, 4 .
[Li 2018] Li, S.; Yang, Q.; Tang, B.; Chen, A. Improvement of enzymatic properties of Rhizopus oryzae alpha-amylase by site-saturation mutagenesis of histidine 286 (2018), Enzyme Microb. Technol., 117, 96-102 .
[Dou 2018] Dou, S.; Chi, N.; Zhou, X.; Zhang, Q.; Pang, F.; Xiu, Z. Molecular cloning, expression, and biochemical characterization of a novel cold-active alpha-amylase from Bacillus sp. dsh19-1 (2018), Extremophiles, 22, 739-749 .
[Acer 2016] Acer, O.e.; Bekler, F.M.; Pirinccioglu, H.; Gueven, R.G.; Gueven, K. Purification and characterization of thermostable and detergent-stable alpha-amylase from Anoxybacillus sp. AH1 (2016), Food Technol. Biotechnol., 54, 70-77 .
[Parashar 2017] Parashar, D.; Satyanarayana, T. Production of chimeric acidic alpha-amylase by the recombinant Pichia pastoris and its applications (2017), Front. Microbiol., 8, 493 .
[Channale 2016] Channale, S.M.; Bhide, A.J.; Yadav, Y.; Kashyap, G.; Pawar, P.K.; Maheshwari, V.L.; Ramasamy, S.; Giri, A.P. Characterization of two coleopteran alpha-amylases and molecular insights into their differential inhibition by synthetic alpha-amylase inhibitor, acarbose (2016), Insect Biochem. Mol. Biol., 74, 1-11 .
[Du 2018] Du, R.; Song, Q.; Zhang, Q.; Zhao, F.; Kim, R.C.; Zhou, Z.; Han, Y. Purification and characterization of novel thermostable and Ca-independent alpha-amylase produced by Bacillus amyloliquefaciens BH072 (2018), Int. J. Biol. Macromol., 115, 1151-1156 .
[Wang 2018] Wang, M.; Shi, J.; Wang, L.; Hu, Y.; Ye, X.; Liu, D.; Chen, J. Inhibitory kinetics and mechanism of flavonoids from lotus (Nelumbo nucifera Gaertn.) leaf against pancreatic alpha-amylase (2018), Int. J. Biol. Macromol., 120, 2589-2596 .
[Jung 2019] Jung, J.H.; An, Y.K.; Son, S.Y.; Jeong, S.Y.; Seo, D.H.; Kim, M.K.; Park, C.S. Characterization of a novel extracellular alpha-amylase from Ruminococcus bromii ATCC 27255 with neopullulanase-like activity (2019), Int. J. Biol. Macromol., 130, 605-614 .
[Allala 2019] Allala, F.; Bouacem, K.; Boucherba, N.; Azzouz, Z.; Mechri, S.; Sahnoun, M.; Benallaoua, S.; Hacene, H.; Jaouadi, B.; Bouanane-Darenfed, A. Purification, biochemical, and molecular characterization of a novel extracellular thermostable and alkaline alpha-amylase from Tepidimonas fonticaldi strain HB23 (2019), Int. J. Biol. Macromol., 132, 558-574 .
[Homaei 2016] Homaei, A.; Ghanbarzadeh, M.; Monsef, F. Biochemical features and kinetic properties of alpha-amylases from marine organisms (2016), Int. J. Biol. Macromol., 83, 306-314 .
[Shukla 2016] Shukla, R.J.; Singh, S.P. Structural and catalytic properties of immobilized alpha-amylase from Laceyella sacchari TSI-2 (2016), Int. J. Biol. Macromol., 85, 208-216 .
[Lee 2016] Lee, H.W.; Jeon, H.Y.; Choi, H.J.; Kim, N.R.; Choung, W.J.; Koo, Y.S.; Ko, D.S.; You, S.; Shim, J.H. Characterization and application of BiLA, a psychrophilic alpha-amylase from Bifidobacterium longum (2016), J. Agric. Food Chem., 64, 2709-2718 .
[Roy 2015] Roy, J.K.; Manhar, A.K.; Nath, D.; Mandal, M.; Mukherjee, A.K. Cloning and extracellular expression of a raw starch digesting alpha-amylase (Blamy-I) and its application in bioethanol production from a non-conventional source of starch (2015), J. Basic Microbiol., 55, 1287-1298 .
[Roohi 2018] Roohi, A.; Kuddus, M. Strain improvement studies on Microbacterium foliorum GA2 for production of alpha-amylase in solid state fermentation Biochemical characteristics and wash performance analysis at low temperatures (2018), J. Gen. Appl. Microbiol., 63, 347-354 .
[Parashar 2016] Parashar, D.; Satyanarayana, T. A chimeric alpha-amylase engineered from Bacillus acidicola and Geobacillus thermoleovorans with improved thermostability and catalytic efficiency (2016), J. Ind. Microbiol. Biotechnol., 43, 473-484 .
[Shukla 2015] Shukla, R.; Singh, S. Characteristics and thermodynamics of alpha-amylase from thermophilic actinobacterium, Laceyella sacchari TSI-2 (2015), Process Biochem., 50, 2128-2136 .
[Paul 2017] Paul, J.; Lall, B.; Jadhav, S.; Tiwari, K. Parameters optimization and kinetics study of alpha-amylase enzyme of Bacillus sp. MB6 isolated from vegetable waste (2017), Process Biochem., 52, 123-129 .
[Sanchez 2019] Sanchez, A.C.; Ravanal, M.C.; Andrews, B.A.; Asenjo, J.A. Heterologous expression and biochemical characterization of a novel cold-active alpha-amylase from the Antarctic bacteria Pseudoalteromonas sp. 2-3 (2019), Protein Expr. Purif., 155, 78-85 .